BCKDHA, branched chain keto acid dehydrogenase E1, alpha polypeptide (Homo sapiens)
============================================================

Lipid-related gene in the LIPID MAPS Proteome Database (LMP005481). Gene ID 593. UniProt P12694.

Synonyms: BCKDE1A; MSU; MSUD1; OVD1A
Map Location: 19q13.1-q13.2
EC Number: 1.2.4.4
Summary: The branched-chain alpha-keto acid (BCAA) dehydrogenase (BCKD) complex is an innter mitochondrial enzyme complex that catalyzes the second major step in the catabolism of the branched-chain amino acids leucine, isoleucine, and valine. The BCKD complex consists of three catalytic components: a heterotetrameric (alpha2-beta2) branched-chain alpha-keto acid decarboxylase (E1), a dihydrolipoyl transacylase (E2), and a dihydrolipoamide dehydrogenase (E3). This gene encodes the alpha subunit of the decarboxylase (E1) component. Mutations in this gene result in maple syrup urine disease, type IA. Multiple transcript variants encoding different isoforms have been found for this gene.[provided by RefSeq, Sep 2009]
Catalytic Activity: 3-methyl-2-oxobutanoate + [dihydrolipoyllysine-residue (2-methylpropanoyl)transferase] lipoyllysine = [dihydrolipoyllysine-residue (2- methylpropanoyl)transferase] S-(2- methylpropanoyl)dihydrolipoyllysine + CO(2).
Cofactor: Name=thiamine diphosphate; Xref=ChEBI
Disease: Maple syrup urine disease 1A (MSUD1A) [MIM
Function: The branched-chain alpha-keto dehydrogenase complex catalyzes the overall conversion of alpha-keto acids to acyl-CoA and CO(2). It contains multiple copies of three enzymatic components: branched-chain alpha-keto acid decarboxylase (E1), lipoamide acyltransferase (E2) and lipoamide dehydrogenase (E3).
Similarity: Belongs to the BCKDHA family.
Subcellular Location: Mitochondrion matrix.
Subunit: Heterotetramer of alpha and beta chains.
BioCyc pathways: 2-oxoisovalerate decarboxylation to isobutanoyl-CoA; isoleucine degradation I
Reactome pathways: Branched-chain amino acid catabolism
GO function: 3-methyl-2-oxobutanoate dehydrogenase (2-methylpropanoyl-transferring) activity (TAS); alpha-ketoacid dehydrogenase activity (IDA); carboxy-lyase activity (TAS); metal ion binding (IEA)
GO process: branched-chain amino acid catabolic process (IDA); cellular nitrogen compound metabolic process (TAS); response to cAMP (IEA); response to glucocorticoid (IEA); response to nutrient (IEA); small molecule metabolic process (TAS)
GO component: mitochondrial alpha-ketoglutarate dehydrogenase complex (IDA); mitochondrial matrix (TAS); mitochondrion (IDA)
Domains: Dehydrogenase, E1 component; Thiamin diphosphate-binding fold